MNXR107068: N-methyl-L-alanine:NADP+ oxidoreductase (demethylating, deaminating)

Reaction: H(+) (MNXM1) + pyruvate (MNXM23) + methylamine (MNXM255) + NADPH (MNXM738702) = N-methyl-L-alanine (MNXM4062) + NADP(+) (MNXM5) + H2O (WATER)
Mass and charge balanced.
Compounds:
- H(+) (MNXM1; mnx:PROTON), H, charge 1, SMILES [H+]
- pyruvate (MNXM23; chebi:15361), C3H3O3, charge -1, SMILES CC(=O)C(=O)[O-]
- methylamine (MNXM255; chebi:59338), CH6N, charge 1, SMILES [H]C([H])([H])[N+]([H])([H])[H]
- NADPH (MNXM738702; chebi:57783), C21H26N7O17P3, charge -4, SMILES NC(=O)C1=CN([C@@H]2O[C@H](COP(=O)([O-])OP(=O)([O-])OC[C@H]3O[C@@H](N4C=NC5=C4N=CN=C5N)[C@H](OP(=O)([O-])[O-])[C@@H]3O)[C@@H](O)[C@H]2O)C=CC1
- N-methyl-L-alanine (MNXM4062; chebi:58175), C4H9NO2, charge 0, SMILES C[NH2+][C@@H](C)C(=O)[O-]
- NADP(+) (MNXM5; chebi:58349), C21H25N7O17P3, charge -3, SMILES NC(=O)C1=CC=C[N+]([C@@H]2O[C@H](COP(=O)([O-])OP(=O)([O-])OC[C@H]3O[C@@H](N4C=NC5=C4N=CN=C5N)[C@H](OP(=O)([O-])[O-])[C@@H]3O)[C@@H](O)[C@H]2O)=C1
- H2O (WATER; mnx:WATER), H2O, charge 0, SMILES [H]O[H]
EC numbers: 1.4.1.17 (N-methylalanine dehydrogenase)

The same reaction in each source database:
- KEGG R01584 (N-methyl-L-alanine:NADP+ oxidoreductase (demethylating, deaminating)): N-Methyl-L-alanine + H2O + NADP+ <=> Pyruvate + Methylamine + NADPH + H+
- MetaCyc N-METHYLALANINE-DEHYDROGENASE-RXN: N-methyl-L-alanine + H2O + NADP+ => methylamine + pyruvate + NADPH + H+
- Rhea 21768: N-methyl-L-alanine + NADP(+) + H2O = methylamine + pyruvate + NADPH + H(+)
- ModelSEED rxn01158 (N-methyl-L-alanine:NADP+ oxidoreductase (demethylating, deaminating); N-methylalanine dehydrogenase; R01584): H2O + NADP + N-Methyl-L-alanine = NADPH + Pyruvate + H+ + Methanamine
